DSP
Organism: Homo sapiens
Identifier: P15924
Protein name: Desmoplakin

Regulation collected from pathway and interaction resources:
- PRKACA (cAMP-dependent protein kinase catalytic subunit alpha) inhibits DSP [HPRD, HPRD-phos, PhosphoPoint, PhosphoSite, SIGNOR, iPTMnet, phosphoELM; PMID 18669648, 20068231, 7525582, 15302935]
- GSK3B (Glycogen synthase kinase-3 beta) acts on DSP [PhosphoSite, iPTMnet; PMID 25010392, 25733715, 7525582]
- PKP2 (Plakophilin-2) activates DSP [HPRD, Lit-BM-17, SIGNOR; PMID 11790773, 25225338, 22781308]
- IKBKE (Inhibitor of nuclear factor kappa-B kinase subunit epsilon) acts on DSP [PhosphoPoint, SPIKE; PMID 14743216, 17145710]
- ATM (Serine-protein kinase ATM) acts on DSP [SPIKE; PMID 20068231]
- ATR (Serine/threonine-protein kinase ATR) acts on DSP [SPIKE; PMID 20068231]
- MAP3K8 (Mitogen-activated protein kinase kinase kinase 8) acts on DSP [PhosphoPoint, SPIKE; PMID 17145710]
- PRKDC (DNA-dependent protein kinase catalytic subunit) acts on DSP [SPIKE; PMID 20068231]
- Signalling regulators without a cited paper, each acts on DSP: PRKX, PRKY [HPRD, PhosphoSite, phosphoELM]
- AR (Androgen receptor) regulates transcription of DSP [HTRIdb; PMID 20610535]
- CTNNB1 (Catenin beta-1) represses transcription of DSP [TFactS; PMID 15979100]
- HIF1A (Hypoxia-inducible factor 1-alpha) regulates transcription of DSP [HTRIdb; PMID 19828020]
- LEF1 (Lymphoid enhancer-binding factor 1) represses transcription of DSP [ARACNe-GTEx, TFactS, DoRothEA confidence A; PMID 15979100]
- Phosphorylation at Ser2250 by PRKACA [KEA; PMID 15302935, 7525582]
- Phosphorylation at Ser2845 by GSK3B [PhosphoSite]
- Phosphorylation at Ser2849 by PRKACA [HPRD, KEA, PhosphoSite, SIGNOR, phosphoELM; PMID 18669648, 20068231, 7525582, 15302935]; GSK3B [PhosphoSite]; PRKX [HPRD, PhosphoSite, phosphoELM]; PRKY [HPRD, PhosphoSite, phosphoELM]
- Binding partners, no direction known: COL17A1 [CancerCellMap, Cui2007, HPRD, NetPath, Wang; PMID 12482924]; DES [HPRD, Lit-BM-17; PMID 9261168]; DSP [HINT, HPRD; PMID 12101406, 21536047]; JUP [BioGRID, HINT, HPRD, Lit-BM-17, SPIKE; PMID 9739078, 12426320, 17353931, 25225338, 9348293, 17145710]; KRT1 [HPRD, Lit-BM-17; PMID 9261168]; KRT18 [DIP, HINT; PMID 9261168, 35271311]; KRT5 [DIP, HPRD; PMID 7525601]; KRT6A [DIP, HPRD; PMID 7525601]; MAPRE1 [IntAct, Lit-BM-17; PMID 25225338]; PKP4 [HPRD, SPIKE; PMID 12426320, 12047349]; PRKCE [SPIKE; PMID 20936779]; VIM [HPRD, Lit-BM-17; PMID 9261168]

Intercellular roles and location: ecm, extracellular, intracellular, plasma membrane, tight junction
NetPath pathways: Alpha6 Beta4 Integrin; Epidermal growth factor receptor (EGFR)